One subsystem of Koduru2022 - Lactobacillus salivarius ATCC 11741 (BioModels MODEL2210190008), a genome-scale metabolic model of Ligilactobacillus salivarius DSM 20555 = ATCC 11741: 25 reactions and 18 genes.

- N-Formyl-L-methionine + H2O -> Formate + L-Methionine in the cytoplasm. formylmethionine deformylase (EC 3.5.1.31), encoded by COBRAProtein183 [HMPREF0545_RS01915] or COBRAProtein184 [HMPREF0545_RS03660].
- ATP + H2O + L-Methionine -> S-Adenosyl-L-methionine + Phosphate + Diphosphate in the cytoplasm. methionine adenosyltransferase (EC 2.5.1.6), encoded by COBRAProtein312 [HMPREF0545_RS02600].
- S-Adenosyl-L-methionine + L-Homocysteine -> S-Adenosyl-L-homocysteine + H+ + L-Methionine in the cytoplasm. homocysteine S-methyltransferase (EC 2.1.1.10), encoded by COBRAProtein268 [HMPREF0545_RS07165].
- S-Adenosyl-L-homocysteine + H2O -> Adenine + S-Ribosyl-L-homocysteine in the cytoplasm. adenosylhomocysteine nucleosidase (EC 3.2.2.9), encoded by COBRAProtein48 [HMPREF0545_RS04385].
- S-Ribosyl-L-homocysteine -> 4,5-dihydroxy-2,3-pentanedione + L-Homocysteine in the cytoplasm. S ribosylhomocysteine lyase (EC 4.4.1.21), encoded by COBRAProtein493 [HMPREF0545_RS05915].
- O-Acetyl-L-homoserine + Hydrogen sulfide <-> Acetate + H+ + L-Homocysteine in the cytoplasm. O-Acetyl-L-homoserine acetate-lyase (adding methanethiol) (EC 4.2.99.10), encoded by COBRAProtein311 [HMPREF0545_RS06995].
- O-Acetyl-L-serine + Reduced thioredoxin + Thiosulfate <-> Acetate + L-Cysteine + H+ + Sulfite + Oxidized thioredoxin in the cytoplasm. O3-acetyl-L-serine:thiosulfate 2-amino-2-carboxyethyltransferase (reducing, L-cysteine-forming) O3-acetyl-L-serine acetate-lyase (thiosulfate-reducing, L-cysteine-forming) (EC 2.5.1.49), encoded by COBRAProtein311 [HMPREF0545_RS06995].
- O-Acetyl-L-homoserine + Methanethiol <-> Acetate + H+ + L-Methionine in the cytoplasm. O-acetylhomoserine/O-acetylserine sulfhydrylase (EC 4.2.99.10), encoded by COBRAProtein311 [HMPREF0545_RS06995].
- H2O + L-Methionine -> 2-Oxobutanoate + Methanethiol + Ammonium in the cytoplasm. methionine g lyase (EC 4.4.1.11), encoded by COBRAProtein121 [HMPREF0545_RS08895].
- 5mthglu3 + L-Homocysteine <-> L-Methionine + thglu3 in the cytoplasm. 5 methyltetrahydropteroyltriglutamate homocysteine S methyltransferase (EC 2.1.1.14), encoded by COBRAProtein327 [HMPREF0545_RS01420].
- L-Methionine Sulfoxide + Reduced thioredoxin <-> H2O + L-Methionine + Oxidized thioredoxin in the cytoplasm. peptide-methionine (S)-S-oxide reductase (EC 1.8.4.11), encoded by COBRAProtein580 [HMPREF0545_RS03880].
- 2-Oxoglutarate + L-Cysteine <-> L-Glutamate + Mercaptopyruvate in the cytoplasm. aspartate transaminase (EC 2.6.1.3), encoded by COBRAProtein79 [HMPREF0545_RS03860].
- O-Acetyl-L-homoserine + L-Cysteine -> Acetate + L-Cystathionine + H+ in the cytoplasm. O acetylhomoserine lysase L cysteine (EC 4.2.99.9), encoded by COBRAProtein121 [HMPREF0545_RS08895].
- L-Cystathionine + H2O -> 2-Oxobutanoate + L-Cysteine + Ammonium in the cytoplasm. cystathionine g-lyase (EC 4.4.1.1), encoded by COBRAProtein121 [HMPREF0545_RS08895] or COBRAProtein120 [HMPREF0545_RS08070] or COBRAProtein120 [HMPREF0545_RS08070] or COBRAProtein119 [HMPREF0545_RS02375].
- L-Cysteine + H2O -> Hydrogen sulfide + Ammonium + Pyruvate in the cytoplasm. Tryptophanase L cysteine (EC 4.4.1.1), encoded by COBRAProtein121 [HMPREF0545_RS08895].
- O-Acetyl-L-serine + Hydrogen sulfide -> Acetate + L-Cysteine + H+ in the cytoplasm. cysteine synthase (EC 2.5.1.47), encoded by COBRAProtein118 [HMPREF0545_RS08890].
- Hydrogen sulfide + L-Serine <-> L-Cysteine + H2O in the cytoplasm. L serine hydro lyase adding hydrogen sulfide L cysteine forming (EC 4.2.1.22), encoded by COBRAProtein118 [HMPREF0545_RS08890].
- L-Cystathionine + H2O -> L-Homocysteine + Ammonium + Pyruvate in the cytoplasm. cystathionine b-lyase (EC 4.4.1.8), encoded by COBRAProtein121 [HMPREF0545_RS08895] or COBRAProtein120 [HMPREF0545_RS08070].
- 5-Methyltetrahydrofolate + L-Homocysteine -> H+ + L-Methionine + 5,6,7,8-Tetrahydrofolate in the cytoplasm. methionine synthase (EC 2.1.1.13), no gene assigned.
- L-Homocysteine + S-Methyl-L-methionine -> H+ + 2 L-Methionine in the cytoplasm. S Adenosyl L methionine L homocysteine S methyltransferase (EC 2.1.1.10), encoded by COBRAProtein268 [HMPREF0545_RS07165].
- L-Homocysteine + L-Serine -> L-Cystathionine + H2O in the cytoplasm. cystathionine b synthase (EC 4.2.1.22), encoded by COBRAProtein539 [HMPREF0545_RS08640] or COBRAProtein538 [HMPREF0545_RS02755].
- Acetyl-CoA + L-Homoserine <-> O-Acetyl-L-homoserine + Coenzyme A in the cytoplasm. Acetyl-CoA:L-homoserine O-acetyltransferase (EC 2.3.1.31), encoded by COBRAProtein274 [HMPREF0545_RS06990].
- O-Acetyl-L-homoserine + Reduced thioredoxin + Thiosulfate -> Acetate + H+ + L-Homocysteine + Sulfite + Oxidized thioredoxin in the cytoplasm. O-acetyl-L-homoserine acetate-lyase (L-homocysteine forming) (EC 2.5.1.48), encoded by COBRAProtein121 [HMPREF0545_RS08895].
- 5-Methylthioadenosine + H2O -> 5-Methylthio-D-ribose + Adenine in the cytoplasm. methylthioadenosine nucleosidase (EC 3.2.2.16), encoded by COBRAProtein48 [HMPREF0545_RS04385].
- L-Homoserine + Succinyl-CoA -> Coenzyme A + O-Succinyl-L-homoserine in the cytoplasm. Succinyl CoA L homoserine O succinyltransferase (EC 2.3.1.46), encoded by COBRAProtein274 [HMPREF0545_RS06990] or COBRAProtein518 [HMPREF0545_RS07030].

Subsystem: Cysteine and methionine metabolism